Automatic matches of the figure's words to Homo sapiens gene names (unchecked): FGF18, FGFR2, GRB2, RHO, MST1, CDC42, LATS1, LATS2, YAP1, MYC

Caption: FGF18–FGFR2 regulate the cytoskeleton and YAP1 activation, while Hippo signaling pathway is independent. As a transcription co-activator, YAP1 binds with TEADs to regulate the oncogenic downstream expression. Co-targeting FGFR2 and YAP1 might serves as a promising therapeutic strategy for the FGFR2–c-Jun–YAP1 co-activation GC cases.
Paper: FGF18–FGFR2 signaling triggers the activation of c-Jun–YAP1 axis to promote carcinogenesis in a subgroup of gastric cancer patients and indicates translational potential. Jinglin Zhang, et al. Oncogene. 2020;39(43):6647-6663. PMC7581496, F8
Pathway figure: FGF18–FGFR2 signaling triggers the activation of c-Jun–YAP1 axis to promote carcinogenesis in a subgroup of gastric cancer patients and indicates translational potential
